SLTM: innate immunity interactions
Curated in InnateDB. Organism: Homo sapiens.

BMI1 interacts with SLTM (physical association). coimmunoprecipitation, epithelial cell, prostate gland, PMID 24457600; affinity chromatography technology, PMID 24457600
SUZ12 interacts with SLTM (physical association). anti bait coimmunoprecipitation, epithelial cell, prostate gland, PMID 24457600; affinity chromatography technology, PMID 24457600